nostocyclamide (cpd22663) in ModelSEED biochemistry

formula C20H22N6O4S2, charge 0, mass 474.0; SMILES Cc1oc2nc1C(=O)NCc1nc(cs1)C(=O)N[C@H](C(C)C)c1nc(cs1)C(=O)N[C@H]2C; InChIKey CRISVSOALHAQCE-LKFCYVNXSA-N

MetaCyc CPD-10395

Formed in:
- H2O [inside] + ATP [inside] + nostocyclamide [outside] => ADP [inside] + Phosphate [inside] + H+ [inside] + nostocyclamide [inside] (rxn18617, EC 3.6.3.23)